MNXR199544: fructosyl amine oxidase (fructosamine-forming)

Reaction: (S)-2-amino-6-oxohexanoate + (1-deoxy-D-fructos-1-yl)amine + H2O2 = N(6)-(D-fructosyl)-L-lysine + O2 + H2O
Mass and charge balanced.
EC numbers: 1.5.3.26 (fructosyl amine oxidase (fructosamine-forming))

The same reaction in each source database:
- MetaCyc RXN-22794: N6-(1-deoxy-D-fructos-1-yl)-L-lysine + dioxygen + H2O => (1-deoxy-D-fructos-1-yl)amine + (S)-2-amino-6-oxohexanoate + hydrogen peroxide
